S-adenosyl-L-methionine biosynthesis in Chromobacterium violaceum (strain ATCC 12472 / DSM 30191 / JCM 1249 / CCUG 213 / NBRC 12614 / NCIMB 9131 / NCTC 9757 / MK)

Class: Amino-acid biosynthesis

Sub-pathway: S-adenosyl-L-methionine from L-methionine
Step 1 of 1: S-adenosylmethionine synthase, gene metK (CV_0963), UniProt Q7NZF9, EC 2.5.1.6
  L-methionine + ATP + H2O = S-adenosyl-L-methionine + phosphate + diphosphate [RHEA:21080]
  Cofactors: Mg(2+), K(+)
  Location: Cytoplasm
  Evidence for the pathway: by sequence model
